Left side:
- aspulvinone E [aspulvinone E(1−)]: CHEBI:58240; formula C17H11O5, charge -1; SMILES O=C1O/C(=C\c2ccc(O)cc2)C([O-])=C1c1ccc(O)cc1
- O2 [dioxygen]: CHEBI:15379; formula O2, charge 0; SMILES O=O
Right side:
- (5Z)-3-(3,4-dihydroxyphenyl)-5-[(3,4-dihydroxyphenyl)methylidene]-5-oxo-2,5-dihydrofuran-3-olate: CHEBI:193114; formula C17H11O7, charge -1; SMILES O=C1O/C(=C\c2ccc(O)c(O)c2)C([O-])=C1c1ccc(O)c(O)c1
Reaction SMILES (left to right): O=C1O/C(=C\C2=CC=C(O)C=C2)C([O-])=C1C1=CC=C(O)C=C1.O=O>>O=C1O/C(=C\C2=CC(O)=C(O)C=C2)C([O-])=C1C1=CC(O)=C(O)C=C1
Status: approved, chemically balanced.

Enzymes curated in Swiss-Prot (2 proteins, 2 organisms):
- Aspergillus terreus: tyrP, Tyrosinase P (A0A336U966; physiological direction left-to-right; experimental; PMID:27133313)
- Aspergillus terreus (strain NIH 2624 / FGSC A1156): tyrP, Tyrosinase P (Q0CRX0; physiological direction left-to-right; experimental; PMID:27133313)

Literature: PMID:27133313

These participants make up RHEA:74195: aspulvinone E + O2 = (5Z)-3-(3,4-dihydroxyphenyl)-5-[(3,4-dihydroxyphenyl)methylidene]-5-oxo-2,5-dihydrofuran-3-olate
